Type: protein
Organism: Homo sapiens

Curated causal relations that act on it:
- ATR (Serine/threonine-protein kinase ATR) up-regulates the activity of [this protein] by phosphorylation at Ser225 (PFRCEFDsQASAPRA).
  Evidence (PMID 23438602; Homo sapiens): HXRCC3 S225 phosphorylation is mediated by ATR via an ATM-dependent signaling pathway. These data clearly indicate that ATR mediates the late activation of [this protein] following DSB accumulation.
- RAD51C (DNA repair protein RAD51 homolog 3) up-regulates the activity of [this protein] by relocalization (indirect).
  Evidence (PMID 23438602; Homo sapiens): It is likely that the recruitment of RAD51C to the sites of DNA lesions can promote [this protein] phosphorylation and activate the DNA damage response pathway(s) in the S and G2 phases.

Regulated entity: XRCC3
Identifier: O43542
Protein name: DNA repair protein XRCC3